MNXR191649: (R)-lactate:NAD+,ferredoxin oxidoreductase

Reaction: 2 NADH + 2 an oxidized ferredoxin [iron-sulfur] cluster + pyruvate = (R)-lactate + 2 a reduced ferredoxin [iron-sulfur] cluster + 2 NAD(+)
Mass and charge balanced.
Compounds:
- NADH (MNXM10; chebi:57945), C21H27N7O14P2, charge -2, SMILES NC(=O)C1=CN([C@@H]2O[C@H](COP(=O)([O-])OP(=O)([O-])OC[C@H]3O[C@@H](N4C=NC5=C4N=CN=C5N)[C@H](O)[C@@H]3O)[C@@H](O)[C@H]2O)C=CC1
- an oxidized ferredoxin [iron-sulfur] cluster (MNXM178; metacycM:Oxidized-ferredoxins), Fe2S2*8, charge 2, SMILES [*][*][Fe+3]1([*][*])[S-2][Fe+3]([*][*])([*][*])[S-2]1
- pyruvate (MNXM23; chebi:15361), C3H3O3, charge -1, SMILES CC(=O)C(=O)[O-]
- (R)-lactate (MNXM1371362; chebi:16004), C3H5O3, charge -1, SMILES C[C@@H](O)C(=O)[O-]
- a reduced ferredoxin [iron-sulfur] cluster (MNXM169; metacycM:Reduced-ferredoxins), Fe2S2*8, charge 1, SMILES [*][*][Fe+2]1([*][*])[S-2][Fe+3]([*][*])([*][*])[S-2]1
- NAD(+) (MNXM8; chebi:57540), C21H26N7O14P2, charge -1, SMILES NC(=O)C1=CC=C[N+]([C@@H]2O[C@H](COP(=O)([O-])OP(=O)([O-])OC[C@H]3O[C@@H](N4C=NC5=C4N=CN=C5N)[C@H](O)[C@@H]3O)[C@@H](O)[C@H]2O)=C1
EC numbers: 1.1.1.436 (lactate dehydrogenase (NAD(+),ferredoxin))

The same reaction in each source database:
- KEGG R13049 ((R)-lactate:NAD+,ferredoxin oxidoreductase): (R)-Lactate + 2 NAD+ + 2 Reduced ferredoxin <=> Pyruvate + 2 NADH + 2 Oxidized ferredoxin
- MetaCyc RXN-16836: (R)-lactate + 2 NAD+ + 2 a reduced ferredoxin [iron-sulfur] cluster => pyruvate + 2 NADH + 2 an oxidized ferredoxin [iron-sulfur] cluster
